RHEA:59188: histidine racemase

Enzyme classification: EC 5.1.1.24, histidine racemase
Equation: L-histidine = D-histidine
Left side:
- L-histidine [L-histidine zwitterion]: CHEBI:57595; formula C6H9N3O2, charge 0; SMILES [NH3+][C@@H](Cc1c[nH]cn1)C(=O)[O-]
Right side:
- D-histidine [D-histidine zwitterion]: CHEBI:142967; formula C6H9N3O2, charge 0; SMILES [NH3+][C@H](Cc1c[nH]cn1)C(=O)[O-]
Reaction SMILES (left to right): [NH3+][C@@H](CC1=CNC=N1)C(=O)[O-]>>[NH3+][C@H](CC1=CNC=N1)C(=O)[O-]
Status: approved, chemically balanced.
Gene Ontology function: GO:0047661 amino-acid racemase activity
Cross-references: MetaCyc RXN-19818
Specific form of: an L-alpha-amino acid = a D-alpha-amino acid (RHEA:18317)

Enzymes curated in Swiss-Prot (6 proteins, 6 organisms):
- Aeromonas hydrophila subsp. hydrophila (strain ATCC 7966 / DSM 30187 / BCRC 13018 / CCUG 14551 / JCM 1027 / KCTC 2358 / NCIMB 9240 / NCTC 8049): bsr, Broad specificity amino-acid racemase (A0KLG5; experimental; PMID:24419381)
- Bacillus subtilis (strain 168): racX, Broad specificity amino-acid racemase RacX (P32960; experimental; PMID:28894939)
- Fusobacterium nucleatum subsp. nucleatum (strain ATCC 23726 / VPI 4351): hisR, Histidine racemase (D5RFM4; experimental; PMID:39424140)
- Fusobacterium nucleatum subsp. nucleatum (strain ATCC 25586 / DSM 15643 / BCRC 10681 / CIP 101130 / JCM 8532 / KCTC 2640 / LMG 13131 / VPI 4355): hisR, Histidine racemase (Q8RI81; experimental; PMID:39424140)
- Staphylococcus aureus (strain Mu50 / ATCC 700699): cntK, Histidine racemase (A0A0H3JU78; physiological direction left-to-right; experimental; PMID:27230378, PMID:31129210)
- Vibrio cholerae serotype O1 (strain ATCC 39315 / El Tor Inaba N16961): bsrV, Broad specificity amino-acid racemase (Q9KSE5; experimental; PMID:24419381)

Literature: PMID:27230378, PMID:24419381, PMID:39424140
